A compound

## Properties
  Formula: C21H20N2O3
  Exact mass: 348.1474
  Mol weight: 348.39

## Reactions
  Ajmalicine + [Reduced NADPH---hemoprotein reductase] + Oxygen <=> this compound + [Oxidized NADPH---hemoprotein reductase] + 2 H2O + 2 H+ (R05849, EC 1.14.14.-)

## Pathways
  Indole alkaloid biosynthesis (map00901)
  Metabolic pathways (map01100)
  Biosynthesis of secondary metabolites (map01110)

## Classification
  Phytochemical compounds > Alkaloids > Alkaloids derived from tryptophan and anthranilic acid > Indole alkaloids

The compound described above: Serpentine
KEGG compound C09241

## Cross-references
  CAS: 18786-24-8
  PubChem: 11432
  ChEBI: 9119
  KNApSAcK: C00001769
  J-GLOBAL: J10.977K J247.674F
